Organism: Homo sapiens

Regulation collected from pathway and interaction resources:
AR (Androgen receptor) regulates transcription of [this gene product] [HTRIdb; PMID 20610535]
Binding partners, no direction known: GTF3C3 [HINT, HPRD; PMID 33961781, 37418517, 10373544]; GTF3C4 [HINT, HPRD; PMID 10523658, 33961781]

Intercellular roles and location: intracellular

Target: GTF3C5
Identifier: Q9Y5Q8
Protein name: General transcription factor 3C polypeptide 5